Thermozeaxanthin (cpd14707) in ModelSEED biochemistry

formula C54H80O8, charge 0, mass 856.0

Synonyms: Zeaxanthin glucoside ester

KEGG C15983

Formed in:
- Thermocryptoxanthin <=> Thermozeaxanthin (rxn07410)
- Zeaxanthin <=> Thermozeaxanthin (rxn07411)
Consumed in:
- Thermozeaxanthin <=> Thermobiszeaxanthin (rxn07412)